A biochemical reaction

Equation:
ATP + Cob(I)alamin <=> Triphosphate + Cobamide coenzyme

Compounds:
* ATP (C00002, C10H16N5O13P3)
* Cobamide coenzyme (C00194, C72H100CoN18O17P)
* Triphosphate (C00536, H5P3O10)
* Cob(I)alamin (C00853, C62H89CoN13O14P)

Substrate-product pairs:
* Cobamide coenzyme / Cob(I)alamin (RC00533)

Pathways:
* Porphyrin metabolism (map00860)
* Metabolic pathways (map01100)
* Biosynthesis of cofactors (map01240)

This reaction is ATP:cob(I)alamin Co-beta-adenosyltransferase.
KEGG reaction R01492

Enzymes:
* corrinoid adenosyltransferase EutT (EC 2.5.1.154)
* corrinoid adenosyltransferase (EC 2.5.1.17)

Orthologs:
* cob(I)alamin adenosyltransferase (MMAB, pduO, K00798): human MMAB
* ethanolamine utilization cobalamin adenosyltransferase (eutT, K04032): E. coli eutT
* cob(I)alamin adenosyltransferase (cobA, btuR, K19221): E. coli btuR

Cross-references:
* RHEA: 28674
